MNXR100082: GD1c (cho) exchange

Reaction: GD1c (MNXM738011) [side 1] = GD1c (MNXM738011) [side 2]
Mass and charge balanced. Transport between compartments.
Compounds:
- GD1c (MNXM738011; biggM:gd1c_cho)

The same reaction in each source database:
- BiGG EX_gd1c_cho_e (GD1c (cho) exchange): GD1c [model boundary] = GD1c [extracellular]
- BiGG GD1Cte_cho (Gd1c hs transport): GD1c [extracellular] = GD1c [cytosol]
- BiGG GD1Ctg_cho (Gd1c hs intracellular transport): GD1c [Golgi] = GD1c [cytosol]
